Complex: B2 bradykinin receptor
Organism: Homo sapiens
Source: CORUM
Cell line: HEK293 cells; CHO-K1 cells
Purification: coimmunoprecipitation; western blot
Reference: PMID 16489763
The B2 bradykinin receptor is present as dimers and monomers on the cell surface. The dimers result from heterologous association of differently glycosylated mature receptor molecules. Receptor sialylation and N-glycosylation participate with disulfide bonding in the stabilization of the cell surface human B2 receptor dimers (PMID: 16489763).
Synonyms: BDKRB2 homodimer
Functions: G protein-coupled receptor signaling pathway; phospholipase C-activating G protein-coupled receptor signaling pathway; regulation of blood pressure; activation of phospholipase A2 activity; vasodilation; regulation of MAP kinase activity
Disease: Type 2 bradykinin receptor (B2R) is an essential G protein-coupled receptor (GPCR) that regulates the cardiovascular system as a vasodepressor. Dysfunction of B2R is also closely related to cancers and hereditary angioedema (HAE). Icatibant is a B2R antagonist clinically used for treating HAE (PMID: 36075965).
Drugs: Icatibant is a selective, competitive antagonist to bradykinin (BK) against its binding to the bradykinin B2 receptor. Substitution of five non-proteogeneic amino acid analogues makes icatibant resistant to degradation by metalloproteases of kinin catabolism. Icatibant has clinical applications in inflammatory and vascular leakage conditions caused by an acute (non-controlled) production of kinins and their accumulation at the endothelium B2 receptor (PMID: 22970904).

Subunits (1):
- BDKRB2 (bradykinin receptor B2): B2 bradykinin receptor; 2 copies
